9-(4'-aminophenyl)-9H-pyrido(3,4-b)indole
Homo sapiens, Comparative Toxicogenomics Database, MeSH C421010

9-(4'-aminophenyl)-9H-pyrido(3,4-b)indole results in increased expression of protein modified form:
- H2AX (PMID 28160022)

Interactions in context:
- CYP1A1 protein results in increased chemical synthesis of 9-(4'-aminophenyl)-9H-pyrido(3,4-b)indole (PMID 15279827)
- CYP1A2 protein affects the metabolism of 9-(4'-aminophenyl)-9H-pyrido(3,4-b)indole (PMID 17067997)
- CYP1A2 protein results in increased chemical synthesis of 9-(4'-aminophenyl)-9H-pyrido(3,4-b)indole (PMID 15279827)
- CYP1A2 protein results in increased metabolism of and results in increased susceptibility to 9-(4'-aminophenyl)-9H-pyrido(3,4-b)indole (PMID 28160022)
- CYP1B1 protein results in increased chemical synthesis of 9-(4'-aminophenyl)-9H-pyrido(3,4-b)indole (PMID 15279827)
- CYP2B6 protein results in increased chemical synthesis of 9-(4'-aminophenyl)-9H-pyrido(3,4-b)indole (PMID 15279827)
- CYP2D6 protein results in increased chemical synthesis of 9-(4'-aminophenyl)-9H-pyrido(3,4-b)indole (PMID 15279827)
- CYP2E1 protein results in increased chemical synthesis of 9-(4'-aminophenyl)-9H-pyrido(3,4-b)indole (PMID 15279827)
- CYP3A4 protein results in increased chemical synthesis of 9-(4'-aminophenyl)-9H-pyrido(3,4-b)indole (PMID 15279827)
- NAT1 protein affects the metabolism of 9-(4'-aminophenyl)-9H-pyrido(3,4-b)indole (PMID 17067997)
- NAT2 protein affects the metabolism of 9-(4'-aminophenyl)-9H-pyrido(3,4-b)indole (PMID 17067997)
- NAT2 protein results in increased metabolism of and results in increased susceptibility to 9-(4'-aminophenyl)-9H-pyrido(3,4-b)indole (PMID 28160022)
- SULT1A1 protein results in increased metabolism of and results in increased susceptibility to 9-(4'-aminophenyl)-9H-pyrido(3,4-b)indole (PMID 28160022)
